CAMTA2 (calmodulin binding transcription activator 2)
Signalling relations curated in SPIKE. Organism: Homo sapiens.

- Interacts with: NKX2-5 (Y2H) [PMID 16678093, 17145710]